MNXR161008: Phospholipase A2 (16:0/18:3(9Z,12Z,15Z)) (phosphatidylethanolamine)

Reaction: Phosphatidylethanolamine(16:0/18:3(9Z,12Z,15Z)) + H2O = (9Z,12Z,15Z)-octadecatrienoate + 1-hexadecanoyl-sn-glycero-3-phosphoethanolamine
Not balanced or not checked.

The same reaction in each source database:
- BiGG PLA2PE_PALM_ALNA_c (Phospholipase A2 (16:0/18:3(9Z,12Z,15Z)) (phosphatidylethanolamine)): H+ + Alpha-Linolenic acid, C18:3, n-3 + 1-Acyl-sn-glycero-3-phosphoethanolamine (n-C16:0) = H2O H2O + Phosphatidylethanolamine(16:0/18:3(9Z,12Z,15Z))
